Kinetic measurements of one enzymatic reaction
Eschscholzia californica: protopine 6-monooxygenase (EC 1.14.14.98), CYP82N2v2 (F2Z9C1). Source: Molecular cloning and characterization of a cytochrome P450 in sanguinarine biosynthesis from Eschscholzia californica cells (PMID 22421633).
  - forward direction; rate law Michaelis-Menten; recombinant; pH 7.6, 30 °C; Vmax 2.3e-05 katal g^-1, concentration(Allocryptopine) 0 to 1e-05 M, concentration(NADPH) 0.0005 M, Km(Allocryptopine) 8.7e-06 M

Reaction: H+ + NADPH + O2 + Allocryptopine <-> H2O + NADP+ + 6-Hydroxy-allocryptopine (SABIO-RK)